Molecular mechanisms underlying the effect of anodal transcranial direct current stimulation (tDCS) on neuronal physiology
Memory and Cognition-Related Neuroplasticity Enhancement by Transcranial Direct Current Stimulation in Rodents: A Systematic Review. Carla Cavaleiro, et al. Neural Plast. 2020;2020:4795267. PMC7061127, F3

Schematic illustration of molecular mechanisms underlying the effect of anodal transcranial direct current stimulation (tDCS) on neuronal physiology. The neurostimulation in the target cortical area depolarizes neuronal membrane and glutamate released in presynaptic neuron and binds in NMDA and AMPA receptors (see book chapter Rozisky et al., 2015). Consequently, there is intracellular Ca2+ upregulation in the postsynaptic neuron, which can activate protein kinases that in turn modulate numerous neuronal signaling pathways (such as the mTOR pathway) leading to transcriptional changes. The tDCS also activates molecular cascades to promote BDNF production. As a long-term mechanism, gene transcription is modulated leading to the formation of new proteins that in turn lead to facilitation of LTP and improvement of cognition. Abbreviations: AMPA: α-amino-3-hydroxy-5-methyl-4-isoxazolepropionic acid; BDNF: brain-derived neurotrophic factor; CBP: CREB-binding protein; CREB: cAMP response element binding protein; GSK3: glycogen synthase kinase 3; LTP: long-term potentiation; mTOR: mammalian target of rapamycin; NMDA: N-methyl-D-aspartate; TrkB: tropomyosin receptor kinase B.
